Organism: Homo sapiens
Source: UniProt tissue, tissue

Members (4):
- ISG15, PBOV1, PRRC2C, TRAP1

Category: Bladder cancer